iBsu1103 (BioModels MODEL2408030002): genome-scale metabolic model of an unnamed organism

The model has 1762 reactions, 1661 metabolites and 1009 genes. Metabolites by compartment: cytosol 1136, extracellular 525.

Subsystems (reactions, genes):
- Membrane Transport: 296, 210
- Carbohydrates: 278, 220
- Fatty Acids and Lipids: 275, 40
- Exchange and demand reactions: 263, 0
- Amino Acids and Derivatives: 194, 159
- Cofactors, Vitamins, Prosthetic Groups, Pigments: 149, 159
- Nucleosides and Nucleotides: 143, 63
- Cell Wall and Capsule: 113, 49
- Unassigned: 24, 26
- Sulfur Metabolism: 15, 11
- Reactions with no subsystem: 5, 6
- Macromolecular Synthesis: 4, 123
- Metabolism of Aromatic Compounds: 3, 4

Biomass reaction Biomass: 105 H2O_H2O + 105.003 ATP_C10H13N5O13P3 + 0.01822 NAD+_C21H26N7O14P2 + 0.0002367 NADPH_C21H27N7O17P3 + 0.001053 NADP+_C21H26N7O17P3 + 0.000127618 CoA_C21H33N7O16P3S + 0.0008548 Pyrophosphate_H2O7P2 + 0.005253 AMP_C10H13N5O7P + 0.0002215 GDP_C10H13N5O11P2 + 0.0004883 GTP_C10H13N5O14P3 + 0.001153 CMP_C9H13N3O8P + 0.0006105 CTP_C9H13N3O14P3 + 0.002983 ca2_Ca + 0.0002924 CDP_C9H13N3O11P2 + 0.0005939 GMP_C10H13N5O8P + 0.000206831 10 Formyltetrahydrofolate + 0.6576 Potassium_K + 0.09474 Magnesium_Mg + 0.003209 Fe3+_Fe + 0.00014977 mql7_C46H66O2 + 0.026 DNA_C15H23O13P2R3 + 0.0655 mRNA + 0.5284 Protein_C4H5N2O3R2 + 0.2242 Cell wall + 0.0304 Lipoteichoic_acid content + 0.076 Lipid composition => 104.997 ADP_C10H13N5O10P2 + 104.987 Orthophosphate_HO4P + Biomass